Organism: Crocosphaera subtropica (strain ATCC 51142 / BH68) (Cyanothece sp. (strain ATCC 51142))

Sub-pathway: L-valine from pyruvate
Step 2 of 4: Ketol-acid reductoisomerase (NADP(+)), gene ilvC (cce_2120), UniProt B1WNP1, EC 1.1.1.86
  (2R)-2,3-dihydroxy-3-methylbutanoate + NADP(+) = (2S)-2-acetolactate + NADPH + H(+) [RHEA:22068]
  (2R,3R)-2,3-dihydroxy-3-methylpentanoate + NADP(+) = (S)-2-ethyl-2-hydroxy-3-oxobutanoate + NADPH + H(+) [RHEA:13493]
  Cofactors: Mg(2+)
  Function: Involved in the biosynthesis of branched-chain amino acids (BCAA). Catalyzes an alkyl-migration followed by a ketol-acid reduction of (S)-2-acetolactate (S2AL) to yield (R)-2,3-dihydroxy-isovalerate. In the isomerase reaction, S2AL is rearranged via a Mg-dependent methyl migration to produce 3-hydroxy-3-methyl-2-ketobutyrate (HMKB). In the reductase reaction, this 2-ketoacid undergoes a metal-dependent reduction by NADPH to yield (R)-2,3-dihydroxy-isovalerate.
  Evidence for the pathway: by sequence model
Step 3 of 4: Dihydroxy-acid dehydratase, gene ilvD (cce_4400), UniProt B1WTN3, EC 4.2.1.9
  (2R)-2,3-dihydroxy-3-methylbutanoate => 3-methyl-2-oxobutanoate + H2O [RHEA:24809]
  (2R,3R)-2,3-dihydroxy-3-methylpentanoate => (S)-3-methyl-2-oxopentanoate + H2O [RHEA:27694]
  Cofactors: [2Fe-2S] cluster, Mg(2+)
  Evidence for the pathway: by sequence model

Pathway: L-valine biosynthesis (amino-acid biosynthesis) in Crocosphaera subtropica (strain ATCC 51142 / BH68) (Cyanothece sp. (strain ATCC 51142)).
